Pathway: phospholipid metabolism
Organism: Acetivibrio thermocellus (strain ATCC 27405 / DSM 1237 / JCM 9322 / NBRC 103400 / NCIMB 10682 / NRRL B-4536 / VPI 7372) (Clostridium thermocellum)

Class: Lipid metabolism

Member: Phosphate acyltransferase, gene plsX (Cthe_0937), UniProt A3DDZ2, EC 2.3.1.274
  a fatty acyl-[ACP] + phosphate = an acyl phosphate + holo-[ACP] [RHEA:42292]
  Location: Cytoplasm
  Function: Catalyzes the reversible formation of acyl-phosphate (acyl-PO(4)) from acyl-[acyl-carrier-protein] (acyl-ACP). This enzyme utilizes acyl-ACP as fatty acyl donor, but not acyl-CoA.
  Evidence for the pathway: by sequence model
